EPC1 (enhancer of polycomb homolog 1 (Drosophila))
Signalling relations curated in SPIKE. Organism: Homo sapiens.

- Member of: NuA4 (complex)
- Interacts with: ACTL6A (Y2H) [PMID 17145710]; VPS72 (Y2H) [PMID 17145710]; RUVBL2 (Y2H) [PMID 17145710]; MRGBP (Y2H) [PMID 17145710]; RUVBL1 (Y2H) [PMID 17145710]